Caption: Structures of central metabolic pathways in (a) Escherichia coli and (b) Saccharomyces cerevisiae. The backbone models for E. coli (iBKEco52: an iBioKE. coli metabolic model containing 52 reactions) and S. cerevisiae (iBKSce50) were reconstructed on the basis of these pathways. The black and blue lines represent irreversible and reversible reactions, respectively. The structure of the pentose phosphate pathway (PPP) is simplified in the figure. The metabolite for the carbon source (glucose) and fermentation products are described in plain black font. The metabolic pathways for the biosynthesis of each higher alcohol are shown in red. Abbreviations: AcCoA (acetyl-CoA), OAA (oxaloacetate), PYR (pyruvate), Suc (succinate), and 3 MB (3-methyl-1-butanol).
Paper: Engineering strategy of yeast metabolism for higher alcohol production. Fumio Matsuda, et al. Microb Cell Fact. 2011;10:70-70. PMC3184262, F1
Pathway figure: Structures of central metabolic pathways in (a) Escherichia coli and (b) Saccharomyces cerevisiae
